Cysteine and methionine metabolism; rn00920 Sulfur metabolism; rn01100 Metabolic pathways; rn01120 Microbial metabolism in diverse environments; rn01200 Carbon metabolism; rn01230 Biosynthesis of amino acids in Acinetobacter baumannii ATCC 19606 = CIP 70.34 = JCM 6841
Subsystem of Curated model of A. baumannii ATCC 19606 (BioModels MODEL2406250008), a genome-scale metabolic model of Acinetobacter baumannii ATCC 19606 = CIP 70.34 = JCM 6841. It holds 2 reactions and 4 genes.

- L-Serine + Acetyl-CoA -> CoA + O-Acetyl-L-serine in the cytoplasm. Acetyl-CoA:L-serine O-acetyltransferase (EC 2.3.1.30), encoded by PROKKA_03214 or PROKKA_03269.
- O-Acetyl-L-serine + Hydrogen sulfide -> L-Cysteine + Acetate in the cytoplasm. O3-acetyl-L-serine:hydrogen-sulfide 2-amino-2-carboxyethyltransferase (EC 2.5.1.47, 2.5.1.65), encoded by PROKKA_00566 or PROKKA_00932.

Genes: PROKKA_03214, PROKKA_03269, PROKKA_00566, PROKKA_00932